Curated chemical-gene interactions, Comparative Toxicogenomics Database
Organism: Rattus norvegicus

The compound results in decreased activity of protein:
- Cat (PMID 20127315)

The compound results in decreased expression of protein:
- Cyp2b1 (PMID 8267643)

The compound results in increased activity of protein:
- Cyp2e1 (PMID 12919724)

The compound results in increased expression of mRNA:
- Cyp2e1 (PMID 11939710)

The compound results in increased expression of protein:
- Cyp2e1 (PMID 11939710)

Interactions in context:
- the compound promotes the reaction [Toluene results in increased expression of CYP1A1 protein] (PMID 8996725)
- the compound promotes the reaction [Toluene results in increased expression of CYP1A2 protein] (PMID 8996725)
- 1,2-dichloroethylene inhibits the reaction [the compound results in increased activity of CYP2E1 protein] (PMID 9851676)
- [the compound co-treated with ciprofibrate] results in increased expression of CYP2E1 protein (PMID 7587954)
- [the compound co-treated with Methylcholanthrene] results in decreased expression of CYP2E1 mRNA (PMID 8734847)
- [the compound co-treated with Methylcholanthrene] results in decreased expression of CYP2E1 protein (PMID 8734847)
- [the compound co-treated with Methylcholanthrene] results in increased activity of CYP2E1 protein (PMID 8734847)
- [the compound co-treated with Methylcholanthrene] results in increased expression of CYP2E1 protein (PMID 8734847)
- the compound promotes the reaction [2-xylene results in increased expression of CYP2E1 protein] (PMID 8996725)
- the compound promotes the reaction [CYP2E1 protein results in increased hydroxylation of 4-nitrophenol] (PMID 8267643)
- the compound promotes the reaction [Toluene results in increased expression of CYP2E1 protein] (PMID 8996725)
- Trichloroethylene inhibits the reaction [the compound results in increased activity of CYP2E1 protein] (PMID 9851676)

Effects on cell and tissue processes:
- [5-hydroxypyrazinoic acid affects acetone metabolic process] which results in increased abundance of the compound, in Serum (PMID 28425350)
- [furan results in increased ketone body biosynthetic process] which results in increased abundance of the compound, in Liver (PMID 27402187)
- the compound promotes the reaction [Chloroquine results in increased lipid catabolic process], in Hepatocytes (PMID 17265541)

Compound: Acetone (MeSH D000096)
